# CAMK2A activating mutation
KEGG variant 815v2, Homo sapiens
Type: Gain of function
Gene: CAMK2A  calcium/calmodulin-dependent protein kinase type II subunit alpha isoform 2

[Variations]
  mutations; OmimVar: 114078

[Networks]
  Calcium signaling (nt06528)
  Cytoskeleton in neurons (nt06541)

[Diseases]
  Autosomal dominant intellectual developmental disorder (H00773)

[References]
  Akita T et al. De novo variants in CAMK2A and CAMK2B cause neurodevelopmental disorders. Ann Clin Transl Neurol 5:280-296 (2018) doi:10.1002/acn3.528
